Schematic model
Celastrol attenuates the inflammatory response by inhibiting IL-1β expression in triple-negative breast cancer cells. Daeun You, et al. Oncol Rep. 2021 Jun;45(6):89. PMC8042664, F5

Schematic model. Anti-inflammatory effect of celastrol in TNBC cells. Celastrol downregulates IL1B through the inhibition of the MEK/ERK signaling pathway. In addition, celastrol inhibits IL1B-induced signaling pathway in TNBC cells. Therefore, it is evident that celastrol suppresses IL1B-related inflammatory responses, including cell invasion. TNBC, triple-negative breast cancer; MMP, matrix metalloproteinase.

Automatic matches of the figure's words to Homo sapiens gene names (unchecked): IL1B, IL18, MMP1
